Organism: Helicobacter pylori (strain HPAG1)

Sub-pathway: oxaloacetate from (S)-malate (quinone route)
Step 1 of 1: Probable malate:quinone oxidoreductase, gene mqo (HPAG1_0087), UniProt Q1CV68, EC 1.1.5.4
  (S)-malate + a quinone = a quinol + oxaloacetate [RHEA:46012]
  Cofactors: FAD
  Evidence for the pathway: by sequence model

Pathway: tricarboxylic acid cycle (carbohydrate metabolism) in Helicobacter pylori (strain HPAG1).
